# C1b-C4a:*-*:C5a+O1a-C1c+O4a; C5a-C1c:*-*:C1b+C1c+O5a-C4a+C1c+O1a
KEGG reaction class RC00541 (atom-type changes at the reaction centre, the different atoms and the matched atoms)

Substrate-product pairs
D-Ribulose 5-phosphate / D-Arabinose 5-phosphate
D-Erythrose 4-phosphate / D-Erythrulose 4-phosphate
5-Dehydro-4-deoxy-D-glucuronate / (4S)-4,6-Dihydroxy-2,5-dioxohexanoate
2-Deoxy-5-keto-D-gluconic acid / 5-Deoxy-D-glucuronate
4-Deoxy-4-sulfo-D-erythrose / 4-Deoxy-4-sulfo-D-erythrulose

Reactions
D-Arabinose 5-phosphate <=> D-Ribulose 5-phosphate (R01530)
5-Dehydro-4-deoxy-D-glucuronate <=> (4S)-4,6-Dihydroxy-2,5-dioxohexanoate (R04383)
5-Deoxy-D-glucuronate <=> 2-Deoxy-5-keto-D-gluconic acid (R08503)
D-Erythrulose 4-phosphate <=> D-Erythrose 4-phosphate (R11333)
4-Deoxy-4-sulfo-D-erythrose <=> 4-Deoxy-4-sulfo-D-erythrulose (R13008)

Pathways
Pentose and glucuronate interconversions (rn00040)
Biosynthesis of various nucleotide sugars (rn00541)
Inositol phosphate metabolism (rn00562)
Sulfoquinovose metabolism (rn00566)
Metabolic pathways (rn01100)
Microbial metabolism in diverse environments (rn01120)
Biosynthesis of nucleotide sugars (rn01250)

Orthologs
4-deoxy-L-threo-5-hexosulose-uronate ketol-isomerase [EC:5.3.1.17] (K01815)
arabinose 5-phosphate isomerase [EC:5.3.1.13] (K02467)
5-deoxy-glucuronate isomerase [EC:5.3.1.30] (K03337)
arabinose-5-phosphate isomerase [EC:5.3.1.13] (K06041)
4-deoxy-4-sulfo-D-erythrose isomerase [EC:5.3.1.37] (K28646)
